A KEGG ortholog group

[Functional classification]
* KEGG Orthology (KO) > Brite Hierarchies > Protein families: signaling and cellular processes > Secretion system
* Secretion system > Sec (secretion) system > Eukaryotic Sec-SRP protein

Name of this ortholog: translocation protein SEC66
KEGG ortholog K12273
Symbol: SEC66

[Genes in model organisms]
* Saccharomyces cerevisiae (budding yeast): SEC66
* Schizosaccharomyces pombe (fission yeast): sec66

[Cross-references]
* TC: 3.A.5.8

[References]
* Feldheim D et al. Structural and functional characterization of Sec66p, a new subunit of the polypeptide translocation apparatus in the yeast endoplasmic reticulum. Mol Biol Cell 4:931-9 (1993) PMID:8257795
